Curated chemical-gene interactions, Comparative Toxicogenomics Database
Organism: Homo sapiens

The compound affects the activity of protein:
- CA1, CA2 (PMID 29327806)

Compound: Crown Ethers (MeSH D043844)
